Reaction: L-altrarate = 5-dehydro-4-deoxy-D-glucarate + H2O
Mass and charge balanced.
Compounds:
- L-altrarate (MNXM59294; chebi:37547), C6H8O8, charge -2, SMILES O=C([O-])[C@H](O)[C@H](O)[C@H](O)[C@@H](O)C(=O)[O-]
- 5-dehydro-4-deoxy-D-glucarate (MNXM854; chebi:42819), C6H6O7, charge -2, SMILES O=C([O-])C(=O)C[C@H](O)[C@@H](O)C(=O)[O-]
- H2O (WATER; mnx:WATER), H2O, charge 0, SMILES [H]O[H]

The same reaction in each source database:
- KEGG: L-Altarate <=> 5-Dehydro-4-deoxy-D-glucarate + H2O
- MetaCyc: L-talarate = 5-dehydro-4-deoxy-D-glucarate + H2O
- Rhea: L-altrarate = 5-dehydro-4-deoxy-D-glucarate + H2O
- ModelSEED: L-altrarate = H2O + 5-Dehydro-4-deoxy-D-glucarate

Names: L-altarate hydro-lyase (5-dehydro-4-deoxy-D-glucarate-forming); L-talarate dehydratase
EC numbers: 4.2.1.156 (L-talarate dehydratase)
Source identifiers: KEGG R11075, MetaCyc RXN-16224, Rhea 44028, ModelSEED rxn45180
MetaNetX MNXR114377
